Vav1 (MGI:MGI:98923)
Organism: Mus musculus
Type: Gene Ontology causal activity model

Annotated activities:
- Vav1 has guanyl-nucleotide exchange factor activity [PMID 15249579]
- Vav1 acts causally upstream of or within neutrophil chemotaxis [PMID 21178006]
- Vav1 acts causally upstream of or within immune response [PMID 11070165]
- Vav1 acts causally upstream of or within positive regulation of GTPase activity (input Rac2) [PMID 21178006]
- Vav1 acts causally upstream of or within positive regulation of GTPase activity (input Rac1) [PMID 21178006]
- Vav1 acts causally upstream of or within G protein-coupled receptor signaling pathway (occurs in neutrophil) [PMID 21178006]
- Vav1 acts causally upstream of or within reactive oxygen species metabolic process (occurs in neutrophil) [PMID 21178006]
- Vav1 acts causally upstream of or within regulation of GTPase activity [PMID 15249579]
- Vav1 acts causally upstream of or within T cell activation [PMID 11070165]
- Vav1 acts causally upstream of or within phagocytosis [PMID 15249579]
- Vav1 acts causally upstream of or within positive regulation of cell adhesion [PMID 15249579]
- Vav1 acts causally upstream of or within T cell differentiation [PMID 21178006]
- Vav1 acts causally upstream of or within intracellular signal transduction [PMID 11070165]
- Vav1 acts causally upstream of or within positive regulation of natural killer cell mediated cytotoxicity [PMID 20962259]
- Vav1 acts causally upstream of or within integrin-mediated signaling pathway [PMID 15249579]
- Vav1 has protein binding; input Themis; occurs in thymocyte [PMID 22732588]
- Vav1 has protein binding; input Ankrd54 [PMID 19064729]
- Vav1 has protein binding; input Ptpn6 [PMID 8632004]
- Vav1 has protein binding; input Themis; occurs in B cell [PMID 22732588]
- Vav1 has protein binding; input Themis2; occurs in B cell [PMID 22732588]
- Vav1 has protein binding; input Themis2; occurs in thymocyte [PMID 22732588]
Other statements:
- Vav1 (located in cell-cell junction) [PMID 23793062]